MNXR114386: L-arginine:L-amino-acid ligase (ADP-forming)

Reaction: L-arginyl-L-alpha-amino acid + ADP + phosphate = an L-alpha-amino acid + ATP + L-arginine
Not balanced or not checked.
EC numbers: 6.3.2.48 (L-arginine-specific L-amino acid ligase)

The same reaction in each source database:
- KEGG R11085 (L-arginine:L-amino-acid ligase (ADP-forming)): ATP + L-Arginine + L-Amino acid <=> ADP + Orthophosphate + L-Arginyl-L-amino acid
- Rhea 44336: an L-alpha-amino acid + L-arginine + ATP = L-arginyl-L-alpha-amino acid + ADP + phosphate + H(+)
